PRSS1 (Homo sapiens): relations recorded in Comparative Toxicogenomics Database
This database curates links between chemicals and genes. Its gene-to-gene pairs are inferred by rule, often only because both genes are linked to the same chemical, so the cited papers may not show a direct effect.

PRSS1 has its state changed by SCT.
PRSS1 is affected by Arsenic Trioxide [PMID 15761015]; Bisphenol B [PMID 34186270]; N-nitrosodiethylamine [PMID 21527772]; Nicotine [PMID 16949557]; aflatoxin B1 [PMID 27153756]; all-trans-retinoic acid [PMID 18230668, 31600526]; benzo[a]pyrene [PMID 27901495]; bis(2-ethylhexyl) phthalate [PMID 28412506]; genistein [PMID 23019147]; ivermectin [PMID 32959892]; methylarsonous acid [PMID 24625837]; potassium dichromate [PMID 23718831]; sodium arsenite [PMID 29301061]; testosterone [PMID 33359661]; tetrathiomolybdate(2-) [PMID 37290678].